 KDO transferase (3-deoxy-D-manno-octulosonic-acid transferase, waaA, UniProt P0AC75)

Organism: Escherichia coli K-12
EC: 2.4.99.12; 2.4.99.13

Reactions catalysed:
CMP-3-deoxy-α-D-manno-octulosonate 	 + lipid IVA => Cytidine monophosphate + Hydrogen Ion + α-Kdo-(2→6)-lipid IVA 	
α-Kdo-(2→6)-lipid IVA 	 + CMP-3-deoxy-α-D-manno-octulosonate 	 => Cytidine monophosphate + Hydrogen Ion + a-Kdo-(2->4)-a-Kdo-(2->6)-lipid IVA

Function:
Involved in biosynthetic process. Essential step in lipopolysaccharides biosynthesis. Acts at transfer of 3-deoxy-D-mono octulonic acid (KDO) from CMP-KDO to a tetraacyldisaccharide 1,4'-bisphosphate precursor of lipid A (lipid IVA). Transfers two molecules of KDO to lipid IVA. Degraded by FtsH; therefore FtsH regulates the addition of the sugar moiety of the LPS and thus the maturation of the LPS precursor.